Cytosolic DNA-sensing pathway
Organism: Homo sapiens. WikiPathways WP4655.
Classified as: viral infectious disease; pattern recognition receptor mediated signaling pathway; signaling pathway; bacterial infectious disease

As part of the innate immune system, specific cytosolic pattern recognition receptors recognize DNA from invading viruses and bacteria. These receptors have specificity for certain pathogens. 
The three receptors that recognize double-stranded cytosolic DNA are CGAS (GMP-AMP Synthase), ZBP1 (DAI) and AIM. CGAS signals via STING (TREM173) and eventually results in expression of type I interferons. ZBP1 activates NFkb and IRF transcription factors which results in expression of interferons and cytokines/chemokines. Activation of AIM leads to the formation of the inflammasome complex, which activates caspase-1 and triggers a form of apoptosis known as pyroptosis. 

In addition to sensors that directly detect DNA, another mechanism exists where the foreign DNA is first translated into RNA by host polymerase. The RNA is then recognized by the RNA sensor RIG-I, which leads to NFkb and IRF activation.

Interactions:
- Vaccinia virus; Listeria monocytogenes; Legionella pneumophila; Shigella Flexneri; Enteropathic E.coli; Host cells -> dsDNA (dashed line)
- dsDNA => Inflammasome (AIM2:CASP1:PYCARD complex)
- dsDNA -> ZBP1 (inhibited by TREX1, ADAR)
- Inflammasome (AIM2:CASP1:PYCARD complex) => (IL1B, IL18, IL33)
- (IL1B, IL18, IL33) -> [Pyroptosis] (dashed line)
- ZBP1 -> TBK1:IKBKE complex
- ZBP1 is linked to (IRF3, IRF7)
- ZBP1 is linked to (RIPK1, RIPK3)
- TBK1:IKBKE complex is linked to (IRF3, IRF7)
- (IRF3, IRF7) -> IRF3:IRF7 complex
- IRF3:IRF7 complex drives transcription or translation of Type I interferons (IFNA10, IFNA8, IFNA16, IFNA2, IFNA7, IFNA21, IFNA17, IFNA14, IFNA4, IFNA1, IFNA13, IFNA5, IFNA6, IFNB1)
- (RIPK1, RIPK3) -> IKBKG:IKBKB:CHUK complex
- Adenovirus; Herpes simplex virus 1; Epstein-Barr virus; Legionella pneumophila -> dsDNA (dashed line)
- dsDNA -> CGAS
- dsDNA -> 5'-ppp-dsRNA (catalysed by DNA polymerase III (POLR2E:POLR3GL:POLR3F:POLR3G:POLR3H:POLR2K:POLR2H:POLR3E:POLR3K:POLR2F:POLR2L:POLR3A:POLR1C:POLR3C:POLR3D:POLR3B:POLR1D complex))
- CGAS -> cGAMP
- cGAMP -> TMEM173 (STING1) [mitochondria]
- TMEM173 (STING1) [mitochondria] -> TBK1
- 5'-ppp-dsRNA binds DDX58 (RIGI)
- DDX58 (RIGI) is linked to ISG15
- DDX58 (RIGI) -> MAVS (inhibited by ATG5:ATG12 complex)
- DDX58 (RIGI) is linked to ATG5:ATG12 complex
- MAVS is linked to TRADD
- TRADD is linked to FADD:RIPK1 complex
- FADD:RIPK1 complex -> CASP8:CASP10 complex
- CASP8:CASP10 complex -> IKBKB (dashed line)
- ATG5:ATG12 complex is linked to TMEM173 (STING1) [mitochondria]
- TRIM25 -> DDX58 (RIGI)
- CYLD -| DDX58 (RIGI)
- RNF125 -| DDX58 (RIGI)
- NLRX1 [mitochondria] -| TMEM173 (STING1) [mitochondria]
- NFKB1:RELA:NFKBIA:NFKBIB complex -> (NFKBIA {P}, NFKBIB {P}) + NFKB1:RELA complex (catalysed by IKBKG:IKBKB:CHUK complex)
- (NFKBIA {P}, NFKBIB {P}) -> [Ubiquitin-mediated proteolysis] (dashed line)
- NFKB1:RELA complex -> NFKB1:RELA complex
- NFKB1:RELA complex drives transcription or translation of Pro-inflammatory cytokines / chemokines (IL6, CCL4L2, CCL5, CXCL10, CCL4)

Genes and proteins (73): POLR2E, POLR3GL, POLR3F, POLR3G, POLR3H, POLR2K, POLR2H, POLR3E, POLR3K, POLR2F, POLR2L, POLR3A, TREX1, POLR1C, POLR3C, POLR3D, POLR3B, POLR1D, ADAR, ZBP1, RIPK1, RIPK3, IKBKG, IKBKB, CHUK, NFKB1, RELA, NFKBIA, NFKBIB, IL6, CCL4L2, CCL5, CXCL10, AIM2, CASP1, PYCARD, IL1B, IL18, IL33, IRF3, IRF7, IFNA10, IFNA8, IFNA16, IFNA2, IFNA7, IFNA21, IFNA17, IFNA14, IFNA4, IFNA1, IFNA13, IFNA5, IFNA6, IFNB1, TBK1, IKBKE, CGAS, RIGI, TRIM25, CYLD, RNF125, ISG15, ATG5, ATG12, NLRX1, MAVS, STING1, TRADD, FADD, CASP8, CASP10, CCL4

Metabolites: cGAMP, dsDNA

Linked pathways: Pyroptosis; Ubiquitin-mediated proteolysis
Diagram labels: Oligomerization; Proinflammatory cytokine processing; Nucleus
Notes on components:
- IFNA10: Original kegg element: gene;27;hsa:3439 hsa:3440 hsa:3441 hsa:3442 hsa:3443 hsa:3444 hsa:3445 hsa:3446 hsa:3447 hsa:3448 hsa:3449 hsa:3451 hsa:3452
- IFNA8: Original kegg element: gene;27;hsa:3439 hsa:3440 hsa:3441 hsa:3442 hsa:3443 hsa:3444 hsa:3445 hsa:3446 hsa:3447 hsa:3448 hsa:3449 hsa:3451 hsa:3452
- IFNA16: Original kegg element: gene;27;hsa:3439 hsa:3440 hsa:3441 hsa:3442 hsa:3443 hsa:3444 hsa:3445 hsa:3446 hsa:3447 hsa:3448 hsa:3449 hsa:3451 hsa:3452
- IFNA2: Original kegg element: gene;27;hsa:3439 hsa:3440 hsa:3441 hsa:3442 hsa:3443 hsa:3444 hsa:3445 hsa:3446 hsa:3447 hsa:3448 hsa:3449 hsa:3451 hsa:3452
- IFNA7: Original kegg element: gene;27;hsa:3439 hsa:3440 hsa:3441 hsa:3442 hsa:3443 hsa:3444 hsa:3445 hsa:3446 hsa:3447 hsa:3448 hsa:3449 hsa:3451 hsa:3452
- IFNA21: Original kegg element: gene;27;hsa:3439 hsa:3440 hsa:3441 hsa:3442 hsa:3443 hsa:3444 hsa:3445 hsa:3446 hsa:3447 hsa:3448 hsa:3449 hsa:3451 hsa:3452
- IFNA17: Original kegg element: gene;27;hsa:3439 hsa:3440 hsa:3441 hsa:3442 hsa:3443 hsa:3444 hsa:3445 hsa:3446 hsa:3447 hsa:3448 hsa:3449 hsa:3451 hsa:3452
- IFNA14: Original kegg element: gene;27;hsa:3439 hsa:3440 hsa:3441 hsa:3442 hsa:3443 hsa:3444 hsa:3445 hsa:3446 hsa:3447 hsa:3448 hsa:3449 hsa:3451 hsa:3452
- IFNA4: Original kegg element: gene;27;hsa:3439 hsa:3440 hsa:3441 hsa:3442 hsa:3443 hsa:3444 hsa:3445 hsa:3446 hsa:3447 hsa:3448 hsa:3449 hsa:3451 hsa:3452
- IFNA1: Original kegg element: gene;27;hsa:3439 hsa:3440 hsa:3441 hsa:3442 hsa:3443 hsa:3444 hsa:3445 hsa:3446 hsa:3447 hsa:3448 hsa:3449 hsa:3451 hsa:3452
- IFNA13: Original kegg element: gene;27;hsa:3439 hsa:3440 hsa:3441 hsa:3442 hsa:3443 hsa:3444 hsa:3445 hsa:3446 hsa:3447 hsa:3448 hsa:3449 hsa:3451 hsa:3452
- IFNA5: Original kegg element: gene;27;hsa:3439 hsa:3440 hsa:3441 hsa:3442 hsa:3443 hsa:3444 hsa:3445 hsa:3446 hsa:3447 hsa:3448 hsa:3449 hsa:3451 hsa:3452
- IFNA6: Original kegg element: gene;27;hsa:3439 hsa:3440 hsa:3441 hsa:3442 hsa:3443 hsa:3444 hsa:3445 hsa:3446 hsa:3447 hsa:3448 hsa:3449 hsa:3451 hsa:3452
- IFNB1: Original kegg element: gene;1;hsa:3456
References:
- Yanai H et al. (2009) Regulation of the cytosolic DNA-sensing system in innate immunity: a current view. Curr Opin Immunol. PMID 19362700
- Vilaysane A et al. (2009) The innate immune response to DNA. Semin Immunol. PMID 19497760
- Takeshita F et al. (2008) Intracellular DNA sensors in immunity. Curr Opin Immunol. PMID 18573338
- Takaoka A et al. (2008) DNA sensors in innate immune system. Uirusu. PMID 19122387
- Takaoka A et al. (2008) Cytosolic DNA recognition for triggering innate immune responses. Adv Drug Deliv Rev. PMID 18280611
- Kaiser WJ et al. (2008) Receptor-interacting protein homotypic interaction motif-dependent control of NF-kappa B activation via the DNA-dependent activator of IFN regulatory factors. J Immunol. PMID 18941233
- Rebsamen M et al. (2009) DAI/ZBP1 recruits RIP1 and RIP3 through RIP homotypic interaction motifs to activate NF-kappaB. EMBO Rep. PMID 19590578
- Wang Z et al. (2008) Regulation of innate immune responses by DAI (DLM-1/ZBP1) and other DNA-sensing molecules. Proc Natl Acad Sci U S A. PMID 18375758
- Stetson DB et al. (2008) Trex1 prevents cell-intrinsic initiation of autoimmunity. Cell. PMID 18724932
- Schroder K et al. (2009) Innate immunity: cytoplasmic DNA sensing by the AIM2 inflammasome. Curr Biol. PMID 19321146
- Krieg AM (2009) AIMing 2 detect foreign DNA. Sci Signal. PMID 19567913
- O'Neill LA (2009) DNA makes RNA makes innate immunity. Cell. PMID 19665965
- Ishii KJ et al. (2006) A Toll-like receptor-independent antiviral response induced by double-stranded B-form DNA. Nat Immunol. PMID 16286919
- Cao X (2009) New DNA-sensing pathway feeds RIG-I with RNA. Nat Immunol. PMID 19767723
- Sun L et al. (2013) Cyclic GMP-AMP synthase is a cytosolic DNA sensor that activates the type I interferon pathway. Science. PMID 23258413